MNXR173835: arsenite:cytochrome c oxidoreductase

Reaction: arsenate + 3 H(+) + 2 Cytochrome c2 = 2 Cytochrome c3 + arsenite + H2O
Mass and charge balanced.
EC numbers: 1.20.2.1 (arsenate reductase (cytochrome c)); 1.20.9.1 (arsenate reductase (azurin))

The same reaction in each source database:
- ModelSEED rxn16629 (arsenite:cytochrome c oxidoreductase; R09787): H2O + 2 Cytochrome c3+ + Arsenite = 3 H+ + 2 Cytochrome c2+ + Arsenate
